Organism: Nocardiaceae
Source: RegPrecise 3
Regulator type: Transcription factor
Regulation mode: repressor
Genomes: Rhodococcus sp. RHA1 (11 genes); Rhodococcus erythropolis PR4 (11 genes); Nocardia farcinica IFM 10152 (10 genes); Rhodococcus opacus B4 (11 genes)
Most common sites: TCGAACAGATGTTTGA, TCGAACAGCTGTTCGG, AAGAACACATGTTCGA, TCGAACACACGTTCCC, GCGAACATATGTTCGT, TCGAAAATACGTTCGA

Regulated gene orthologs, most conserved first:
- dnaE2 (DNA polymerase III alpha subunit (EC 2.7.7.7)): 4 of 4 genomes (RHA1_ro06227, RER_19790, nfa9150, ROP_62860)
- lexA (SOS-response repressor and protease LexA (EC 3.4.21.88)): 4 of 4 genomes (RHA1_ro06788, RER_27760, nfa38000, ROP_67740)
- ruvC (Crossover junction endodeoxyribonuclease RuvC (EC 3.1.22.4)): 4 of 4 genomes (RHA1_ro06892, RER_29230, nfa36970, ROP_68710)
- ruvA (Holliday junction DNA helicase RuvA): 4 of 4 genomes (RHA1_ro06893, RER_29240, nfa36960, ROP_68720)
- ruvB (Holliday junction DNA helicase RuvB): 4 of 4 genomes (RHA1_ro06894, RER_29250, nfa36950, ROP_68730)
- recA (Recombinase A): 4 of 4 genomes (RHA1_ro06765, RER_27530, nfa38430, ROP_67510)
- dinB (DNA polymerase IV (EC 2.7.7.7)): 4 of 4 genomes (RHA1_ro01383, RER_37190, nfa26700, ROP_10970)
- nfa9050 (Recombinase-like hypothetical protein): 4 of 4 genomes (RHA1_ro06212, pREC1_0098, nfa9050, ROP_62720)
- recX (Regulatory protein RecX): 3 of 4 genomes (RHA1_ro06766, RER_27540, ROP_67520)
- COG0389 (DNA polymerase-like protein PA0670): 3 of 4 genomes (RHA1_ro06213, nfa9060, ROP_62730)
- alkB (DNA repair system specific for alkylated DNA): 3 of 4 genomes (RHA1_ro04932, RER_46860, ROP_49990)
- nfa9140 (Hypothetical protein): 1 of 4 genomes (nfa9140)

Regulog: LexA - Nocardiaceae
Biological process: SOS response
Effector: DNA damage
Regulator family: LexA
